mir199-1a (ZFIN:ZDB-MIRNAG-041217-21)
Organism: Danio rerio
Type: Gene Ontology causal activity model

Annotated activities:
- mir199-1a has no recorded molecular function [no data found: GO_REF:0000015]
- mir199-1a acts causally upstream of or within miRNA-mediated post-transcriptional gene silencing [author statement without traceable support: PMID 12624257]
Other statements:
- mir199-1a has no recorded location [no data found: GO_REF:0000015]